Regulated operon: ynxB
Organism: Bacillus subtilis 168
Source: DBTBS 4.1

Genes
Genes Synonyms Direction Genome position Function COG ID
ynxB ynaA + 1880087..1880377

 

Operon evidence: Genome analysis
Reference: Strauch MA, et al. (1988)
Comments: Strauch et al. propose a different terminator further downstream.

Promoters

No Data

Terminator

Terminator sequence Absolute position Position from stop codon Free energy [kcal/mol] Downstream of
AATAAGCCAATGGGAAAATTAAGGTTCTTTTTTTATTTAACA
     >>>>>>      <<<<<<<<
1880378..1880397
1..20
-3.2
ynxB
